Possible Homo sapiens genes, matched automatically to the figure's text: PAH, ASAH2, SGMS2, NSMAF, SPTLC3

Caption: a) Increasing metabolites of galactosylsphingosine, sphinganine, sphingosine and palmitoyl sphingomyelin were found in PAH. Gene array shows that expression of genes coding for the key enzymes that catalyze particular steps in the pathway are significant increased, including serine palmitoyltransferase, long chain base subunit 1(SPTLC1), serine palmitoyltransferase, long chain base subunit 3 (SPTLC3), neutral sphingomyelinase activation associated factor (NSMAF), sphingomyelin synthase 2 (sgms2), N-acylsphingosine amidohydrolase (non-lysosomal ceramidase) 2 (ASAH2) (P<0.01). In all graphs, metabolic data for normal lung are shown in filled green boxes for control, data for PAH lung are represented in filled pink boxes, and the genes encoding key enzyme are shown in open blue boxes for control and open green boxes data for PAH lung (NL = control, PAH = pulmonary hypertension). P<0.05 for the group labeled with red frame.
Paper: A Biochemical Approach to Understand the Pathogenesis of Advanced Pulmonary Arterial Hypertension: Metabolomic Profiles of Arginine, Sphingosine-1-Phosphate, and Heme of Human Lung. Yidan D. Zhao, et al. PLoS One. 2015;10(8):e0134958. PMC4552732, F4
Pathway figure: A Biochemical Approach to Understand the Pathogenesis of Advanced Pulmonary Arterial Hypertension: Metabolomic Profiles of Arginine, Sphingosine-1-Phosphate, and Heme of Human Lung
